S15 regulon
Lactobacillus salivarius subsp. salivarius UCC118, RegPrecise 3

Biological process: Ribosome biogenesis
Regulator family: RF00114
Regulog: S15 - Lactobacillaceae
Regulator type: RNA regulatory element
Size: 1 genes in 1 operons
Method: comparative genomics reconstruction; positions are relative to the first gene's start codon

Regulated operons:
- rpsO. Element: CTTTTTACTGAGTTT... at -75 (score 14.6). Genes: rpsO (LSL_0638): SSU ribosomal protein S15p (S13e).
